# THPO
Organism: Homo sapiens

Complexes listed under this subunit:
THPO, MPL x2 [PDB; PDB:8g04]
THPO x2 [PDB; PDB:1v7m, PDB:1v7n]